Organism: Bradyrhizobium diazoefficiens (strain JCM 10833 / BCRC 13528 / IAM 13628 / NBRC 14792 / USDA 110)

Sub-pathway: L-glutamate 5-semialdehyde from L-glutamate
Step 1 of 2: Glutamate 5-kinase, gene proB (blr0428), UniProt Q89X86, EC 2.7.2.11
  L-glutamate + ATP = L-glutamyl 5-phosphate + ADP [RHEA:14877]
  Location: Cytoplasm
  Function: Catalyzes the transfer of a phosphate group to glutamate to form L-glutamate 5-phosphate.
  Evidence for the pathway: by sequence model
Step 2 of 2: Gamma-glutamyl phosphate reductase, gene proA (blr0429), UniProt Q89X85, EC 1.2.1.41
  L-glutamate 5-semialdehyde + phosphate + NADP(+) = L-glutamyl 5-phosphate + NADPH + H(+) [RHEA:19541]
  Location: Cytoplasm
  Function: Catalyzes the NADPH-dependent reduction of L-glutamate 5-phosphate into L-glutamate 5-semialdehyde and phosphate. The product spontaneously undergoes cyclization to form 1-pyrroline-5-carboxylate.
  Evidence for the pathway: by sequence model

Sub-pathway: L-glutamate 5-semialdehyde from L-ornithine
Step 1 of 1: Ornithine aminotransferase, gene rocD (bll2855), UniProt Q89RB7, EC 2.6.1.13
  a 2-oxocarboxylate + L-ornithine = L-glutamate 5-semialdehyde + an L-alpha-amino acid [RHEA:13877]
  Cofactors: pyridoxal 5'-phosphate
  Location: Cytoplasm
  Evidence for the pathway: by sequence model

Pathway: L-proline biosynthesis (amino-acid biosynthesis) in Bradyrhizobium diazoefficiens (strain JCM 10833 / BCRC 13528 / IAM 13628 / NBRC 14792 / USDA 110).
